# PRMT2
Organism: Homo sapiens
Identifier: P55345
Protein name: Protein arginine N-methyltransferase 2

Regulation collected from pathway and interaction resources:
1. ALK (ALK tyrosine kinase receptor) acts on PRMT2 [PhosphoPoint, SPIKE; PMID 17145710]
2. Binding partners, no direction known: CPSF7 [HPRD, SPIKE; PMID 16189514, 16713569]; DMRTB1 [HPRD, SPIKE; PMID 16189514, 16713569]; ESR1 [HINT, HPRD, IntAct, Lit-BM-17, SPIKE; PMID 12039952, 22093364, 17145710]; ESR2 [HPRD, SPIKE; PMID 12039952, 17145710]; HNRNPUL1 [HINT, HPRD, Lit-BM-17, SPIKE; PMID 11513728, 35914814, 16189514]; HTT [IntAct, Lit-BM-17; PMID 17500595, 26186194]; NCOA6 [HPRD, SPIKE; PMID 12039952, 17145710]; PRMT2 [HPRD, NetPath; PMID 12039952, 17587566]; PRRC2A [HPRD, SPIKE; PMID 14667819, 16713569]; RXRA [HPRD, SPIKE; PMID 12039952, 17145710]; SHANK3 [HINT, IntAct; PMID 33961781, 21653829]; THRB [HPRD, SPIKE; PMID 12039952, 17145710]

Intercellular roles and location: intracellular, receptor
NetPath pathways: Androgen receptor (AR)